Causal activity model. Organism: Homo sapiens.

1. protein carrier activity, enabled by SCUBE2 [PMID 35231446]
   input: SHH [PMID 35231446]
   occurs in: extracellular region [PMID 19480626]
   part of: positive regulation of smoothened signaling pathway [PMID 35231446]
   directly positively regulates (+) step 2 (protein-containing complex protein carrier activity) [PMID 35231446]
2. protein carrier activity, enabled by protein-containing complex (made of BOC, CDON) [GO_REF:0000024]
   input: SHH [GO_REF:0000024]
   occurs in: plasma membrane [GO_REF:0000024]
   part of: positive regulation of smoothened signaling pathway [GO_REF:0000024]
   directly positively regulates (+) step 3 (GAS1 protein carrier activity) [GO_REF:0000024]
3. protein carrier activity, enabled by GAS1 [PMID 35231446]
   input: SHH [PMID 35231446]
   occurs in: plasma membrane [PMID 8127893]
   part of: positive regulation of smoothened signaling pathway [PMID 35231446]
   directly positively regulates (+) step 4 (SHH morphogen activity) [PMID 35231446]
4. morphogen activity, enabled by SHH [PMID 29995851]
   occurs in: extracellular region [PMID 35231446]
   part of: smoothened signaling pathway [PMID 29995851]
   directly negatively regulates (-) step 5 (PTCH1 intramembrane lipid carrier activity) [PMID 29995851]
5. intramembrane lipid carrier activity, enabled by PTCH1 [PMID 37611095]
   cholesterol (located in external side of plasma membrane) => cholesterol (located in cytoplasmic side of plasma membrane) [PMID 37611095]
   occurs in: non-motile cilium membrane [GO_REF:0000024]
   part of: negative regulation of smoothened signaling pathway [PMID 37611095]
   removes input for (-) step 6 (SMO G protein-coupled receptor activity) [PMID 37611095]
6. G protein-coupled receptor activity, enabled by SMO [PMID 31168089]
   input: GNAI1 [PMID 31168089]
   occurs in: non-motile cilium membrane [PMID 22072986]
   part of: smoothened signaling pathway [PMID 31168089]
   small-molecule activator (+): cholesterol (located in external side of plasma membrane)
Other statements:
- external side of plasma membrane

Gene products: BOC, CDON, GAS1, GNAI1, PTCH1, SCUBE2, SHH, SMO

Model: SCUBE2, CDON, BOC and GAS1 promote SHH transport to PTCH1 receptor (Human).